Equation: succinyl-CoA + H2O = succinate + CoA + H(+)
Left side:
- succinyl-CoA [succinyl-CoA(5−)]: CHEBI:57292; formula C25H35N7O19P3S, charge -5; SMILES CC(C)(COP(=O)([O-])OP(=O)([O-])OC[C@H]1O[C@@H](n2cnc3c(N)ncnc32)[C@H](O)[C@@H]1OP(=O)([O-])[O-])[C@@H](O)C(=O)NCCC(=O)NCCSC(=O)CCC(=O)[O-]
- H2O [water]: CHEBI:15377; formula H2O, charge 0; SMILES O
Right side:
- succinate [succinate(2−)]: CHEBI:30031; formula C4H4O4, charge -2; SMILES O=C([O-])CCC(=O)[O-]
- CoA [coenzyme A(4−)]: CHEBI:57287; formula C21H32N7O16P3S, charge -4; SMILES CC(C)(COP(=O)([O-])OP(=O)([O-])OC[C@H]1O[C@@H](n2cnc3c(N)ncnc32)[C@H](O)[C@@H]1OP(=O)([O-])[O-])[C@@H](O)C(=O)NCCC(=O)NCCS
- H(+) [hydron]: CHEBI:15378; formula H, charge 1; SMILES [H+]
Reaction SMILES (left to right): CC(C)(COP(=O)([O-])OP(=O)([O-])OC[C@H]1O[C@@H](N2C=NC3=C2N=CN=C3N)[C@H](O)[C@@H]1OP(=O)([O-])[O-])[C@@H](O)C(=O)NCCC(=O)NCCSC(=O)CCC(=O)[O-].[H]O[H]>>O=C([O-])CCC(=O)[O-].CC(C)(COP(=O)([O-])OP(=O)([O-])OC[C@H]1O[C@@H](N2C=NC3=C2N=CN=C3N)[C@H](O)[C@@H]1OP(=O)([O-])[O-])[C@@H](O)C(=O)NCCC(=O)NCCS.[H+]
Status: approved, chemically balanced.
Specific form of: omega-dicarboxyl-CoA + H2O = a dicarboxylate + CoA + H(+) (RHEA:78267)

Enzymes curated in Swiss-Prot (5 proteins, 3 organisms):
- Homo sapiens (Human): ACOT8 (O14734; physiological direction left-to-right; by similarity); ACOT4 (Q8N9L9; physiological direction left-to-right; experimental; PMID:16940157)
- Mus musculus (Mouse): Acot8 (P58137; physiological direction left-to-right; experimental; PMID:16141203); Acot4 (Q8BWN8; physiological direction left-to-right; experimental; PMID:16141203, PMID:16940157)
- Rattus norvegicus (Rat): Acot8 (Q8VHK0; physiological direction left-to-right; by similarity)

Literature: PMID:12999747, PMID:16940157, PMID:16141203

Enzyme classification: EC 3.1.2.3, succinyl-CoA hydrolase
Gene Ontology function: GO:0004778 succinyl-CoA hydrolase activity
Cross-references: MetaCyc SUCCINYL-COA-HYDROLASE-RXN; KEGG R00407
Rhea entry RHEA:11516.
